MNXR109977: beta-1,4-mannosyl-glycoprotein 4-beta-N-acetylglucosaminyltransferase

Reaction: UDP (MNXM1102130) + G00019 (MNXM13387) = G00015 (MNXM4136) + UDP-N-acetyl-D-glucosamine (MNXM736712)
Not balanced or not checked.
Compounds:
- UDP (MNXM1102130; keggG:G10619)
- G00019 (MNXM13387; keggG:G00019)
- G00015 (MNXM4136; keggG:G00015)
- UDP-N-acetyl-D-glucosamine (MNXM736712; keggG:G10610)
EC numbers: 2.4.1.144 (beta-1,4-mannosyl-glycoprotein 4-beta-N-acetylglucosaminyltransferase)

The same reaction in each source database:
- KEGG R05986: UDP-N-acetyl-D-glucosamine + G00015 <=> UDP + G00019
